# Talopram hydrochloride (USAN)
KEGG drug D05997

## Properties
* Formula: C20H25NO. HCl
* Exact mass: 331.1703
* Mol weight: 331.88

## Efficacy
* Potentiator (catecholamine), Selective noradrenaline reuptake inhibitor (NRI)

## Targets
* SLC6A2 (NAT1)

## Pathways of the targets
* Synaptic vesicle cycle (hsa04721)

## Class
* Neuropsychiatric agent
* DG03085  Selective norepinephrine reuptake inhibitor (NRI)

## Classification
* Drug groups > Neuropsychiatric agent > DG03085  Selective norepinephrine reuptake inhibitor (NRI)
* Target-based classification of drugs > Transporters > Solute carrier family > SLC6 > SLC6A2 (NAT1)

## Cross-references
* CAS: 7013-41-4
* PubChem: 47207655
* LigandBox: D05997
